Curated chemical-gene interactions, Comparative Toxicogenomics Database (part 1 of 8)
Organism: Homo sapiens

The compound results in increased expression of mRNA:
- ABCB6, ABCG2, ABHD3, ADAM9, ADAMTS1, ADAMTS12, ADCY2, ADGRG6, AJAP1, AKR1C1, AKR1C2, AKR1C3, ALCAM, ALDH1A3, ALDH1L2, ALDH3B2, ALKAL2, ALPK2, AMBP, AMER2, AMIGO2, ANK1, ANKRD1, ANKRD33B, ANKRD36B, ANTXR1, ANXA1, ANXA2, ANXA2P2, ANXA2P3, ANXA3, ANXA4, APOA1, APOA2, ARAP2, ARHGAP18, ARID5B, ARRB1, ASCC3, ASF1A, ASNS, ATP10D, ATP6V1C1, ATP8B1, BAG2, BAG3, BAMBI, BBS9, BCL11A, BEND6, BHLHE40, BMP4, BMP5, BMP6, BMP7, BNC1, BTG2, BTG3, C1orf210, C1S, CAB39L, CADM2, CALB1, CAMK2D, CARS1, CASP8, CAV1, CAV2, CC2D1B, CCN1, CD9, CDH1, CDH10, CDH13, CDH3, CDH6, CDK6, CDKN1A, CDKN2A, CDS1, CEBPB, CEP85L, CFTR, CHKA, CHMP4C, CHODL, CIMAP3, CLDN11, CLDN4, CLDN7, CLN8, COL11A1, COL12A1, COL1A1, COL1A2, CPE, CPEB2, CPT1A, CPXM2, CREG1, CRIM1, CSF2RA, CTH, CTHRC1, CTSV, CXCL14, CYB5A, CYP1A1, CYP1B1, CYTH3, DDR2, DLC1, DLX3, DLX5, DLX6, DNAJC6, DOCK9, DSC3, DSP, DTNA, DUBR, DUSP14, DUSP5, EAF2, EDNRB, EGF, ELF4, ELF5, ELK3, ELMOD1, EMP1, ENSA, EOGT, EPAS1, EPB41L5, EPCAM, EPDR1, EPN3, EPS8L2, EPSTI1, ERICH5, ERP27, ERVMER61-1, ESRP1, ESRP2, ETNK1, ETS1, F2RL2, F3, F5 (PMID 26272509)
- FAM110C, FAM13C, FAM169A, FAM89A, FAS, FECH, FGB, FLNB, FLNC, FLT1, FN1, FOSL1, FOSL2, FOXC1, FOXL2, FREM1, FTH1, FTL, FTX, GABARAPL1, GABRB2, GABRB3, GABRP, GADD45A, GALNT3, GATA2, GATA3, GATA6, GCLC, GCLM, GCNA, GDF15, GLRX2, GLS, GNA14, GNAS, GNG11, GPAT3, GPM6A, GPNMB, GPR37, GPR39, GPR87, GPRC5A, GREM1, GRHL2, GRHL3, GSR, GSTP1, GULP1, HACD1, HAPLN1, HERC2P2, HERC5, HEXA, HMOX1, HNMT, HPGD, HRH3, HRK, HS3ST1, HSPA4L, HTATIP2, ID1, IDH3A, IDS, IGFBP7, IL13RA1, IL6, IL6R, INF2, INHBE, INPP5D, IRS1, ITGA8, ITGB6, ITIH5, ITM2A, ITM2B, ITPR2, KATNBL1, KCNK1, KCTD1, KCTD12, KEAP1, KIAA1217, KITLG, KLF5, KLF6, KRT18, KRT8, LACC1, LAMC2, LAMP2, LAYN, LGALS3, LGALS8, LHFPL6, LHX4, LIFR, LINC01128, LINC-PINT, LMNA, LMO7, LNX1, LPAR6, LRP10, LRRN4, LY6K, LYVE1, MACC1, MAFG, MAGI2-AS3, MAL2, MAN1A1, MAP1A, MAP4, MAP4K4, MARVELD3, MAST4, MBD2, MBNL3, MBOAT1, MCC, MCOLN3, MCTP1, MDM2, ME1, MEOX1, MIR22HG, MITF, MMP14, MNX1, MPZL2, MSX1, MSX2, MT1E, MT1F, MT1G, MT1H, MT1HL1, MT1X, MT2A, MUC15, MYO10, MYO1D, MYOF, N4BP2L2, NABP1, NAT1 (PMID 26272509)
- NDFIP2, NEAT1, NECTIN4, NEFL, NEFM, NFE2L2, NFIB, NHLH2, NIBAN1, NIPAL2, NLN, NME8, NMRK1, NOCT, NPNT, NPPB, NQO1, NR3C1, NRP1, NTS, NXPE3, OLFML1, ONECUT2, OSBPL3, OVOL1, OVOL2, PALLD, PATJ, PAWR, PCDH10, PCDH17, PCDH20, PCDH9, PDE3A, PDE4B, PDE4D, PDGFB, PDGFC, PDLIM1, PDPN, PERP, PFKP, PGCKA1, PHLDA1, PHLDA2, PIR, PKD1L2, PKD1P1, PKP2, PLA2G4A, PLCE1, PLEKHA2, PLK2, PLOD2, PLSCR1, PMAIP1, POLH, PPIC, PPL, PPM1D, PPM1H, PRDM1, PRDM5, PRDX1, PRKACA, PRKCH, PRKX, PRNP, PRRG1, PRSS12, PRSS8, PTGER4, PVT1, PWWP2B, PXDC1, RAB17, RAB20, RARB, RASGRF2, RASSF6, RBM20, RBM47, RBMS3, RELN, RETREG1, REV3L, RGS5, RGS7, RHOB, RHOBTB3, RIPK4, RIPOR2, RND3, RNF144B, RNF217, RNFT1, RPRM, RPS27L, RUNX1T1, S100A10, S100A11, S100A11P1, S100A14, SAMD4A, SAR1B, SAT1, SBF2, SCIN, SCN2A, SCNN1A, SELENOP, SEMA3C, SEMA3E, SEMA6A, SERPINB9, SERPINE1, SERPINI1, SESN1, SFN, SFXN5, SGK1, SGK3, SHTN1, SIPA1L2, SIX1, SLC10A4, SLC1A4, SLC22A15, SLC2A3, SLC30A1, SLC35G2, SLC38A6, SLC39A8, SLC3A2, SLC40A1, SLC44A3, SLC7A11, SLC7A2, SLC7A5, SLFN12, SLIT2, SLIT3, SMARCA2, SMOC2, SMPDL3A, SNAI2, SNX18P19, SOCS2, SOST, SPAG1 (PMID 26272509)
- SPANXC, SPANXD, SPP1, SPSB4, SPTLC3, SQSTM1, SRXN1, SST, ST14, ST8SIA4, STAM2, STC2, STEAP1, STK17A, STS, STX3, STYK1, SULF2, SULT1A1, SULT1A2, SYBU, SYNE1, SYNJ2, SYNPR, TAC1, TACC1, TACSTD2, TAFA2, TANC1, TDRP, TENT5C, TES, TFAP2A, TFE3, TFPI, THBS1, THSD7A, THUMPD3, TJP2, TKT, TMEM144, TMEM154, CDC50B, TMEM37, TMEM40, TMEM63A, TMOD2, TMPRSS13, TMT1A, TMTC3, TNFRSF10A, TNFRSF10C, TNFRSF10D, TNFSF9, TNIK, TOX, TPD52L1, TRBC1, TRBV5-4, TRG-AS1, TRIM38, TRPS1, TTR, TWIST1, TXNRD1, UCHL1, UNKL, USP28, VAMP8, VGLL1, VGLL3, VPS13C, WFDC2, WNT5A, XAGE2, YARS1, ZDHHC13, ZFP36, ZMAT3, ZNF750 (PMID 26272509)
- AGTR1 (PMID 27188386)

The compound results in decreased expression of mRNA:
- A1BG, ABCC4, ABHD14A, ACTN3, ADAMTS20, ADCYAP1R1, ADGRG2, AFAP1L2, AFDN-DT, AOX1, APBA2, APCDD1, ARHGEF25, ARHGEF9, ARL9, ARRDC2, ARX, ASIC1, ASPHD1, ASTN1, ATL3, ATP2B1-AS1, ATP8A1, B9D1, BCHE, BCL2L11, BCO1, BEND4, BEST4, BOC, BST2, C11orf96, C1orf226, C2orf68, C3orf70, C6orf141, CA4, CACHD1, CAMK2N1, CCAR2, CCBE1, CCDC102A, CCDC136, CCDC177, CCKBR, CCNG2, CD40, CD82, CDH7, CDH9, CDK19, CELF5, CFAP263, CFAP300, CFAP91, CFAP96, CHRDL1, CIMAP1B, CLEC18A, CNFN, CNKSR2, CNOT4, CNTN2, CNTNAP3, CNTNAP3P2, COLGALT2, COPS8, CRYBA4, CSPG5, CTDSP1, CTNND2, CXCR4, DAB1, DCLK2, DCX, DENND1B, DGKI, DHRS11, DHX15, DICER1-AS1, DIPK1C, DLL1, DOCK6, DOCK7, DOCK8, DRD4, DSTYK, EBF1, EEF1AKMT2, EFNA2, EGFL7, EID3, EIF4E3, EPHB1, EPHB2, ERAP1, ERICH1, ERV9-1, EXD3, FAM124A, FAM149A, FAM222A, FBXO9, FEZ1, FEZF2, FGFR2, FHOD3, FJX1, FKBP5, FNDC4, FNDC5, FRMD3, FZD10, GABRA5, GAL, GALNT10, GALNT14, GALP, GAS1, GAS2L1, GCNT1, GLIS3, GNAS-AS1, GNE, GNG8, GPM6B, GPR153, GPR27, GRAMD1C, GRIA3, GRIN2A, GSTM2, GUCA1A, H1-3, H2AC6, H2BC21, H2BC5, HCG11, HDLBP, HES5, HGSNAT, HLA-DMB, HLA-DOA, HMGCS1, HNRNPR, HS3ST3A1, HS3ST3B1, HSD17B8, HTRA1, IFT57 (PMID 26272509)
- IGFBP3, IGFBP5, IGSF21, INO80D, INSIG1, IQCE, ITGA4, JAM2, JAZF1, JPH4, KAT6A, KCNJ12, KCNK10, KCNQ2, KLF11, KLHDC8A, KLK8, KNDC1, KRAS, LHFPL4, LHX2, LIMS3-LOC440895, LINC00648, LINC03124, LIX1, LMAN1, LMO1, LMO3, LPAR3, LRRC34, LRRC3B, LSAMP, MAB21L2, MACROH2A1, MAN1C1, MAP2K6, MAP7, MAPK10, MCM7, MEGF10, MEIOB, MELTF, MFAP3L, MFNG, MIF4GD, MIR210HG, MMAB, MMP16, MSRB3, MTSS1, MYCL, MYLK, NAV1, NCALD, NCAM1, NCAN, NCOA7, NDP, NDUFB1, NEFH, NEIL2, NEXMIF, NF1, NFASC, NHS, NKAIN3, NOS2, NPHP4, NPRL3, NPY2R, NR2F1, NR2F1-AS1, NRIP3, NRXN3, NSL1, NTN4, OSBPL6, PAMR1, PAPLN, PAX6, PAXIP1-DT, PCDH18, PCSK1, PCSK9, PDE10A, PDK1, PEX13, PGM5, PIERCE2, PIK3R5, PIP4K2A, PKNOX2, PLXNC1, POU3F1, POU3F2, POU4F1, PPFIA4, PPIL2, PPP1R16A, PPP1R17, PPP1R1A, PPP2R2B, PRIMA1, PRKCB, PROK2, PRSS23, PRUNE2, PSMB8, PTGS1, PTP4A3, PYGM, RAB33A, RASSF8-AS1, RBFOX3, RBP7, REEP6, RET, RFLNB, RFX2, RFX4, RGMA, RMST, RNF125, RNF130, ROBO3, RRAS, RSKR, RSPH9, RSPO2, RUNDC3B, SALL3, SAMD13, SAMHD1, SATB2, SCUBE2, SEC24B-AS1, SELENOM, SELENOW, SERPINB1, SEZ6, SFRP1, SHISA6, SHISAL1, SIX5, SKIDA1, SLC16A3, SLC18A2, SLC1A2, SLC25A21-AS1, SLC25A53 (PMID 26272509)
- SLC6A15, SLC6A8, SLITRK1, SMKR1, SMOC1, SNAP91, SNCA, SNCAIP, SNHG14, SOBP, SORCS1, SOX1, SOX2, SOX21-AS1, SOX2-OT, SOX6, SPAG4, SPAG6, SPON1, SQLE, SRCIN1, ST6GAL2, STK32A, STOX1, STT3B, SULF1, SV2C, SYNGR3, SYT9, TAPT1-AS1, TCEAL2, TEKT2, THADA, TIGD7, TINCR, TMEM132D, TMEM132E, TMEM163, TMEM218, TMEM231, TMEM74, TMTC4, TNFRSF19, TOB1-AS1, TPBG, TRAPPC6A, TRIM2, TRMT1L, TRPC4, TSFM, TSPOAP1-AS1, TTLL6, TWIST2, TYSND1, UBE2QL1, UBE3D, ULK2, UPK1A, VASH1, VCAM1, VWF, WASF3, WNT5B, ZBTB10, ZBTB16, ZEB2, ZIC5, ZNF207, ZNF287, ZNF385B, ZNF385D, ZNF436-AS1, ZNF493, ZNF503-AS2, ZNF521, ZNF529, ZNF717 (PMID 26272509)

The compound results in decreased activity of protein:
- CASP3 (PMID 26272509)

Interactions in context:
- [NOG protein co-treated with the compound co-treated with dorsomorphin co-treated with 4-(5-benzo(1,3)dioxol-5-yl-4-pyridin-2-yl-1H-imidazol-2-yl)benzamide] results in decreased expression of A1BG mRNA (PMID 27188386)
- [NOG protein co-treated with the compound co-treated with dorsomorphin co-treated with 4-(5-benzo(1,3)dioxol-5-yl-4-pyridin-2-yl-1H-imidazol-2-yl)benzamide] results in increased expression of ABCB6 mRNA (PMID 27188386)
- [NOG protein co-treated with the compound co-treated with dorsomorphin co-treated with 4-(5-benzo(1,3)dioxol-5-yl-4-pyridin-2-yl-1H-imidazol-2-yl)benzamide] results in decreased expression of ABCC4 mRNA (PMID 27188386)
- [NOG protein co-treated with the compound co-treated with dorsomorphin co-treated with 4-(5-benzo(1,3)dioxol-5-yl-4-pyridin-2-yl-1H-imidazol-2-yl)benzamide] results in increased expression of ABCG2 mRNA (PMID 27188386)
- [NOG protein co-treated with the compound co-treated with dorsomorphin co-treated with 4-(5-benzo(1,3)dioxol-5-yl-4-pyridin-2-yl-1H-imidazol-2-yl)benzamide] results in decreased expression of ABHD14A mRNA (PMID 27188386)
- [NOG protein co-treated with the compound co-treated with dorsomorphin co-treated with 4-(5-benzo(1,3)dioxol-5-yl-4-pyridin-2-yl-1H-imidazol-2-yl)benzamide] results in increased expression of ABHD3 mRNA (PMID 27188386)
- [NOG protein co-treated with the compound co-treated with dorsomorphin co-treated with 4-(5-benzo(1,3)dioxol-5-yl-4-pyridin-2-yl-1H-imidazol-2-yl)benzamide] results in increased expression of ACP3 mRNA (PMID 27188386)
- [NOG protein co-treated with the compound co-treated with dorsomorphin co-treated with 4-(5-benzo(1,3)dioxol-5-yl-4-pyridin-2-yl-1H-imidazol-2-yl)benzamide] results in increased expression of ACSL1 mRNA (PMID 27188386)
- [NOG protein co-treated with the compound co-treated with dorsomorphin co-treated with 4-(5-benzo(1,3)dioxol-5-yl-4-pyridin-2-yl-1H-imidazol-2-yl)benzamide] results in increased expression of ACTG2 mRNA (PMID 27188386)
- [NOG protein co-treated with the compound co-treated with dorsomorphin co-treated with 4-(5-benzo(1,3)dioxol-5-yl-4-pyridin-2-yl-1H-imidazol-2-yl)benzamide] results in decreased expression of ACTN3 mRNA (PMID 27188386)
- [NOG protein co-treated with the compound co-treated with dorsomorphin co-treated with 4-(5-benzo(1,3)dioxol-5-yl-4-pyridin-2-yl-1H-imidazol-2-yl)benzamide] results in increased expression of ADAM28 mRNA (PMID 27188386)
- [NOG protein co-treated with the compound co-treated with dorsomorphin co-treated with 4-(5-benzo(1,3)dioxol-5-yl-4-pyridin-2-yl-1H-imidazol-2-yl)benzamide] results in increased expression of ADAM9 mRNA (PMID 27188386)
- [NOG protein co-treated with the compound co-treated with dorsomorphin co-treated with 4-(5-benzo(1,3)dioxol-5-yl-4-pyridin-2-yl-1H-imidazol-2-yl)benzamide] results in increased expression of ADAMTS1 mRNA (PMID 27188386)
- [NOG protein co-treated with the compound co-treated with dorsomorphin co-treated with 4-(5-benzo(1,3)dioxol-5-yl-4-pyridin-2-yl-1H-imidazol-2-yl)benzamide] results in increased expression of ADAMTS12 mRNA (PMID 27188386)
- [NOG protein co-treated with the compound co-treated with dorsomorphin co-treated with 4-(5-benzo(1,3)dioxol-5-yl-4-pyridin-2-yl-1H-imidazol-2-yl)benzamide] results in decreased expression of ADAMTS2 mRNA (PMID 27188386)
- [NOG protein co-treated with the compound co-treated with dorsomorphin co-treated with 4-(5-benzo(1,3)dioxol-5-yl-4-pyridin-2-yl-1H-imidazol-2-yl)benzamide] results in increased expression of ADCY2 mRNA (PMID 27188386)
- [NOG protein co-treated with the compound co-treated with dorsomorphin co-treated with 4-(5-benzo(1,3)dioxol-5-yl-4-pyridin-2-yl-1H-imidazol-2-yl)benzamide] results in decreased expression of ADCYAP1R1 mRNA (PMID 27188386)
- [NOG protein co-treated with the compound co-treated with dorsomorphin co-treated with 4-(5-benzo(1,3)dioxol-5-yl-4-pyridin-2-yl-1H-imidazol-2-yl)benzamide] results in decreased expression of ADGRG2 mRNA (PMID 27188386)
- [NOG protein co-treated with the compound co-treated with dorsomorphin co-treated with 4-(5-benzo(1,3)dioxol-5-yl-4-pyridin-2-yl-1H-imidazol-2-yl)benzamide] results in increased expression of ADGRG6 mRNA (PMID 27188386)
- [NOG protein co-treated with the compound co-treated with dorsomorphin co-treated with 4-(5-benzo(1,3)dioxol-5-yl-4-pyridin-2-yl-1H-imidazol-2-yl)benzamide] results in increased expression of ADM mRNA (PMID 27188386)
- [NOG protein co-treated with the compound co-treated with dorsomorphin co-treated with 4-(5-benzo(1,3)dioxol-5-yl-4-pyridin-2-yl-1H-imidazol-2-yl)benzamide] results in decreased expression of AFAP1L2 mRNA (PMID 27188386)
- [NOG protein co-treated with the compound co-treated with dorsomorphin co-treated with 4-(5-benzo(1,3)dioxol-5-yl-4-pyridin-2-yl-1H-imidazol-2-yl)benzamide] results in decreased expression of AFDN-DT mRNA (PMID 27188386)
- [NOG protein co-treated with the compound co-treated with dorsomorphin co-treated with 4-(5-benzo(1,3)dioxol-5-yl-4-pyridin-2-yl-1H-imidazol-2-yl)benzamide] results in increased expression of AFP mRNA (PMID 27188386)
- [NOG protein co-treated with the compound co-treated with dorsomorphin co-treated with 4-(5-benzo(1,3)dioxol-5-yl-4-pyridin-2-yl-1H-imidazol-2-yl)benzamide] results in increased expression of AJAP1 mRNA (PMID 27188386)
- [NOG protein co-treated with the compound co-treated with dorsomorphin co-treated with 4-(5-benzo(1,3)dioxol-5-yl-4-pyridin-2-yl-1H-imidazol-2-yl)benzamide] results in increased expression of AKR1C1 mRNA (PMID 27188386)
- [NOG protein co-treated with the compound co-treated with dorsomorphin co-treated with 4-(5-benzo(1,3)dioxol-5-yl-4-pyridin-2-yl-1H-imidazol-2-yl)benzamide] results in increased expression of AKR1C2 mRNA (PMID 27188386)
- [NOG protein co-treated with the compound co-treated with dorsomorphin co-treated with 4-(5-benzo(1,3)dioxol-5-yl-4-pyridin-2-yl-1H-imidazol-2-yl)benzamide] results in increased expression of AKR1C3 mRNA (PMID 27188386)
- [NOG protein co-treated with the compound co-treated with dorsomorphin co-treated with 4-(5-benzo(1,3)dioxol-5-yl-4-pyridin-2-yl-1H-imidazol-2-yl)benzamide] results in increased expression of ALCAM mRNA (PMID 27188386)
- [NOG protein co-treated with the compound co-treated with dorsomorphin co-treated with 4-(5-benzo(1,3)dioxol-5-yl-4-pyridin-2-yl-1H-imidazol-2-yl)benzamide] results in increased expression of ALDH1A3 mRNA (PMID 27188386)
- [NOG protein co-treated with the compound co-treated with dorsomorphin co-treated with 4-(5-benzo(1,3)dioxol-5-yl-4-pyridin-2-yl-1H-imidazol-2-yl)benzamide] results in increased expression of ALDH1L2 mRNA (PMID 27188386)
- [NOG protein co-treated with the compound co-treated with dorsomorphin co-treated with 4-(5-benzo(1,3)dioxol-5-yl-4-pyridin-2-yl-1H-imidazol-2-yl)benzamide] results in increased expression of ALDH3B2 mRNA (PMID 27188386)
- [NOG protein co-treated with the compound co-treated with dorsomorphin co-treated with 4-(5-benzo(1,3)dioxol-5-yl-4-pyridin-2-yl-1H-imidazol-2-yl)benzamide] results in increased expression of ALKAL2 mRNA (PMID 27188386)
- [NOG protein co-treated with the compound co-treated with dorsomorphin co-treated with 4-(5-benzo(1,3)dioxol-5-yl-4-pyridin-2-yl-1H-imidazol-2-yl)benzamide] results in increased expression of ALPK2 mRNA (PMID 27188386)
- [NOG protein co-treated with the compound co-treated with dorsomorphin co-treated with 4-(5-benzo(1,3)dioxol-5-yl-4-pyridin-2-yl-1H-imidazol-2-yl)benzamide] results in increased expression of AMBP mRNA (PMID 27188386)
- [NOG protein co-treated with the compound co-treated with dorsomorphin co-treated with 4-(5-benzo(1,3)dioxol-5-yl-4-pyridin-2-yl-1H-imidazol-2-yl)benzamide] results in increased expression of AMER2 mRNA (PMID 27188386)
- [NOG protein co-treated with the compound co-treated with dorsomorphin co-treated with 4-(5-benzo(1,3)dioxol-5-yl-4-pyridin-2-yl-1H-imidazol-2-yl)benzamide] results in increased expression of AMIGO2 mRNA (PMID 27188386)
- [NOG protein co-treated with the compound co-treated with dorsomorphin co-treated with 4-(5-benzo(1,3)dioxol-5-yl-4-pyridin-2-yl-1H-imidazol-2-yl)benzamide] results in increased expression of ANK1 mRNA (PMID 27188386)
- [NOG protein co-treated with the compound co-treated with dorsomorphin co-treated with 4-(5-benzo(1,3)dioxol-5-yl-4-pyridin-2-yl-1H-imidazol-2-yl)benzamide] results in increased expression of ANKRD1 mRNA (PMID 27188386)
- [NOG protein co-treated with the compound co-treated with dorsomorphin co-treated with 4-(5-benzo(1,3)dioxol-5-yl-4-pyridin-2-yl-1H-imidazol-2-yl)benzamide] results in increased expression of ANKRD33B mRNA (PMID 27188386)
- [NOG protein co-treated with the compound co-treated with dorsomorphin co-treated with 4-(5-benzo(1,3)dioxol-5-yl-4-pyridin-2-yl-1H-imidazol-2-yl)benzamide] results in increased expression of ANTXR1 mRNA (PMID 27188386)
- [NOG protein co-treated with the compound co-treated with dorsomorphin co-treated with 4-(5-benzo(1,3)dioxol-5-yl-4-pyridin-2-yl-1H-imidazol-2-yl)benzamide] results in increased expression of ANXA1 mRNA (PMID 27188386)
- [NOG protein co-treated with the compound co-treated with dorsomorphin co-treated with 4-(5-benzo(1,3)dioxol-5-yl-4-pyridin-2-yl-1H-imidazol-2-yl)benzamide] results in increased expression of ANXA2 mRNA (PMID 27188386)
- [NOG protein co-treated with the compound co-treated with dorsomorphin co-treated with 4-(5-benzo(1,3)dioxol-5-yl-4-pyridin-2-yl-1H-imidazol-2-yl)benzamide] results in increased expression of ANXA2P2 mRNA (PMID 27188386)
- [NOG protein co-treated with the compound co-treated with dorsomorphin co-treated with 4-(5-benzo(1,3)dioxol-5-yl-4-pyridin-2-yl-1H-imidazol-2-yl)benzamide] results in increased expression of ANXA2P3 mRNA (PMID 27188386)
- [NOG protein co-treated with the compound co-treated with dorsomorphin co-treated with 4-(5-benzo(1,3)dioxol-5-yl-4-pyridin-2-yl-1H-imidazol-2-yl)benzamide] results in increased expression of ANXA3 mRNA (PMID 27188386)
- [NOG protein co-treated with the compound co-treated with dorsomorphin co-treated with 4-(5-benzo(1,3)dioxol-5-yl-4-pyridin-2-yl-1H-imidazol-2-yl)benzamide] results in increased expression of ANXA4 mRNA (PMID 27188386)
- [NOG protein co-treated with the compound co-treated with dorsomorphin co-treated with 4-(5-benzo(1,3)dioxol-5-yl-4-pyridin-2-yl-1H-imidazol-2-yl)benzamide] results in increased expression of ANXA9 mRNA (PMID 27188386)
- [NOG protein co-treated with the compound co-treated with dorsomorphin co-treated with 4-(5-benzo(1,3)dioxol-5-yl-4-pyridin-2-yl-1H-imidazol-2-yl)benzamide] results in decreased expression of AOX1 mRNA (PMID 27188386)
- [NOG protein co-treated with the compound co-treated with dorsomorphin co-treated with 4-(5-benzo(1,3)dioxol-5-yl-4-pyridin-2-yl-1H-imidazol-2-yl)benzamide] results in decreased expression of APBA2 mRNA (PMID 27188386)
- [NOG protein co-treated with the compound co-treated with dorsomorphin co-treated with 4-(5-benzo(1,3)dioxol-5-yl-4-pyridin-2-yl-1H-imidazol-2-yl)benzamide] results in decreased expression of APCDD1 mRNA (PMID 27188386)
- [NOG protein co-treated with the compound co-treated with dorsomorphin co-treated with 4-(5-benzo(1,3)dioxol-5-yl-4-pyridin-2-yl-1H-imidazol-2-yl)benzamide] results in increased expression of APOA1 mRNA (PMID 27188386)
- [NOG protein co-treated with the compound co-treated with dorsomorphin co-treated with 4-(5-benzo(1,3)dioxol-5-yl-4-pyridin-2-yl-1H-imidazol-2-yl)benzamide] results in increased expression of APOA2 mRNA (PMID 27188386)
- [NOG protein co-treated with the compound co-treated with dorsomorphin co-treated with 4-(5-benzo(1,3)dioxol-5-yl-4-pyridin-2-yl-1H-imidazol-2-yl)benzamide] affects the expression of ARAP2 mRNA (PMID 27188386)
- [NOG protein co-treated with the compound co-treated with dorsomorphin co-treated with 4-(5-benzo(1,3)dioxol-5-yl-4-pyridin-2-yl-1H-imidazol-2-yl)benzamide] results in increased expression of ARHGAP18 mRNA (PMID 27188386)
- [NOG protein co-treated with the compound co-treated with dorsomorphin co-treated with 4-(5-benzo(1,3)dioxol-5-yl-4-pyridin-2-yl-1H-imidazol-2-yl)benzamide] results in increased expression of ARHGDIB mRNA (PMID 27188386)
- [NOG protein co-treated with the compound co-treated with dorsomorphin co-treated with 4-(5-benzo(1,3)dioxol-5-yl-4-pyridin-2-yl-1H-imidazol-2-yl)benzamide] results in decreased expression of ARHGEF25 mRNA (PMID 27188386)
- [NOG protein co-treated with the compound co-treated with dorsomorphin co-treated with 4-(5-benzo(1,3)dioxol-5-yl-4-pyridin-2-yl-1H-imidazol-2-yl)benzamide] results in decreased expression of ARHGEF9 mRNA (PMID 27188386)
- [NOG protein co-treated with the compound co-treated with dorsomorphin co-treated with 4-(5-benzo(1,3)dioxol-5-yl-4-pyridin-2-yl-1H-imidazol-2-yl)benzamide] results in increased expression of ARID5B mRNA (PMID 27188386)
- [NOG protein co-treated with the compound co-treated with dorsomorphin co-treated with 4-(5-benzo(1,3)dioxol-5-yl-4-pyridin-2-yl-1H-imidazol-2-yl)benzamide] results in decreased expression of ARL9 mRNA (PMID 27188386)
- [NOG protein co-treated with the compound co-treated with dorsomorphin co-treated with 4-(5-benzo(1,3)dioxol-5-yl-4-pyridin-2-yl-1H-imidazol-2-yl)benzamide] results in increased expression of ARRB1 mRNA (PMID 27188386)
- [NOG protein co-treated with the compound co-treated with dorsomorphin co-treated with 4-(5-benzo(1,3)dioxol-5-yl-4-pyridin-2-yl-1H-imidazol-2-yl)benzamide] results in decreased expression of ARRDC2 mRNA (PMID 27188386)
- [NOG protein co-treated with the compound co-treated with dorsomorphin co-treated with 4-(5-benzo(1,3)dioxol-5-yl-4-pyridin-2-yl-1H-imidazol-2-yl)benzamide] results in decreased expression of ARX mRNA (PMID 27188386)
- [NOG protein co-treated with the compound co-treated with dorsomorphin co-treated with 4-(5-benzo(1,3)dioxol-5-yl-4-pyridin-2-yl-1H-imidazol-2-yl)benzamide] results in increased expression of ASCC3 mRNA (PMID 27188386)
- [NOG protein co-treated with the compound co-treated with dorsomorphin co-treated with 4-(5-benzo(1,3)dioxol-5-yl-4-pyridin-2-yl-1H-imidazol-2-yl)benzamide] results in increased expression of ASF1A mRNA (PMID 27188386)
- [NOG protein co-treated with the compound co-treated with dorsomorphin co-treated with 4-(5-benzo(1,3)dioxol-5-yl-4-pyridin-2-yl-1H-imidazol-2-yl)benzamide] results in decreased expression of ASIC1 mRNA (PMID 27188386)
- [NOG protein co-treated with the compound co-treated with dorsomorphin co-treated with 4-(5-benzo(1,3)dioxol-5-yl-4-pyridin-2-yl-1H-imidazol-2-yl)benzamide] results in increased expression of ASNS mRNA (PMID 27188386)
- [NOG protein co-treated with the compound co-treated with dorsomorphin co-treated with 4-(5-benzo(1,3)dioxol-5-yl-4-pyridin-2-yl-1H-imidazol-2-yl)benzamide] results in decreased expression of ASPHD1 mRNA (PMID 27188386)
- [NOG protein co-treated with the compound co-treated with dorsomorphin co-treated with 4-(5-benzo(1,3)dioxol-5-yl-4-pyridin-2-yl-1H-imidazol-2-yl)benzamide] results in decreased expression of ASTN1 mRNA (PMID 27188386)
- [NOG protein co-treated with the compound co-treated with dorsomorphin co-treated with 4-(5-benzo(1,3)dioxol-5-yl-4-pyridin-2-yl-1H-imidazol-2-yl)benzamide] results in increased expression of ATF3 mRNA (PMID 27188386)
- [NOG protein co-treated with the compound co-treated with dorsomorphin co-treated with 4-(5-benzo(1,3)dioxol-5-yl-4-pyridin-2-yl-1H-imidazol-2-yl)benzamide] results in decreased expression of ATL3 mRNA (PMID 27188386)
- [NOG protein co-treated with the compound co-treated with dorsomorphin co-treated with 4-(5-benzo(1,3)dioxol-5-yl-4-pyridin-2-yl-1H-imidazol-2-yl)benzamide] results in increased expression of ATP10D mRNA (PMID 27188386)
- [NOG protein co-treated with the compound co-treated with dorsomorphin co-treated with 4-(5-benzo(1,3)dioxol-5-yl-4-pyridin-2-yl-1H-imidazol-2-yl)benzamide] results in decreased expression of ATP2B1-AS1 mRNA (PMID 27188386)
- [NOG protein co-treated with the compound co-treated with dorsomorphin co-treated with 4-(5-benzo(1,3)dioxol-5-yl-4-pyridin-2-yl-1H-imidazol-2-yl)benzamide] results in increased expression of ATP6V1C1 mRNA (PMID 27188386)
- [NOG protein co-treated with the compound co-treated with dorsomorphin co-treated with 4-(5-benzo(1,3)dioxol-5-yl-4-pyridin-2-yl-1H-imidazol-2-yl)benzamide] results in decreased expression of ATP8A1 mRNA (PMID 27188386)
- [NOG protein co-treated with the compound co-treated with dorsomorphin co-treated with 4-(5-benzo(1,3)dioxol-5-yl-4-pyridin-2-yl-1H-imidazol-2-yl)benzamide] results in increased expression of ATP8B1 mRNA (PMID 27188386)
- [NOG protein co-treated with the compound co-treated with dorsomorphin co-treated with 4-(5-benzo(1,3)dioxol-5-yl-4-pyridin-2-yl-1H-imidazol-2-yl)benzamide] results in decreased expression of B9D1 mRNA (PMID 27188386)
- [NOG protein co-treated with the compound co-treated with dorsomorphin co-treated with 4-(5-benzo(1,3)dioxol-5-yl-4-pyridin-2-yl-1H-imidazol-2-yl)benzamide] results in increased expression of BAG2 mRNA (PMID 27188386)
- [NOG protein co-treated with the compound co-treated with dorsomorphin co-treated with 4-(5-benzo(1,3)dioxol-5-yl-4-pyridin-2-yl-1H-imidazol-2-yl)benzamide] results in increased expression of BAG3 mRNA (PMID 27188386)
- [NOG protein co-treated with the compound co-treated with dorsomorphin co-treated with 4-(5-benzo(1,3)dioxol-5-yl-4-pyridin-2-yl-1H-imidazol-2-yl)benzamide] results in increased expression of BAMBI mRNA (PMID 27188386)
- [NOG protein co-treated with the compound co-treated with dorsomorphin co-treated with 4-(5-benzo(1,3)dioxol-5-yl-4-pyridin-2-yl-1H-imidazol-2-yl)benzamide] results in increased expression of BBS9 mRNA (PMID 27188386)
- [NOG protein co-treated with the compound co-treated with dorsomorphin co-treated with 4-(5-benzo(1,3)dioxol-5-yl-4-pyridin-2-yl-1H-imidazol-2-yl)benzamide] results in increased expression of BCL11A mRNA (PMID 27188386)
- [NOG protein co-treated with the compound co-treated with dorsomorphin co-treated with 4-(5-benzo(1,3)dioxol-5-yl-4-pyridin-2-yl-1H-imidazol-2-yl)benzamide] results in decreased expression of BCL2L11 mRNA (PMID 27188386)
- [NOG protein co-treated with the compound co-treated with dorsomorphin co-treated with 4-(5-benzo(1,3)dioxol-5-yl-4-pyridin-2-yl-1H-imidazol-2-yl)benzamide] results in decreased expression of BCO1 mRNA (PMID 27188386)
- [NOG protein co-treated with the compound co-treated with dorsomorphin co-treated with 4-(5-benzo(1,3)dioxol-5-yl-4-pyridin-2-yl-1H-imidazol-2-yl)benzamide] results in increased expression of BDNF mRNA (PMID 27188386)
- [NOG protein co-treated with the compound co-treated with dorsomorphin co-treated with 4-(5-benzo(1,3)dioxol-5-yl-4-pyridin-2-yl-1H-imidazol-2-yl)benzamide] results in decreased expression of BEND4 mRNA (PMID 27188386)
- [NOG protein co-treated with the compound co-treated with dorsomorphin co-treated with 4-(5-benzo(1,3)dioxol-5-yl-4-pyridin-2-yl-1H-imidazol-2-yl)benzamide] results in increased expression of BEND6 mRNA (PMID 27188386)
- [NOG protein co-treated with the compound co-treated with dorsomorphin co-treated with 4-(5-benzo(1,3)dioxol-5-yl-4-pyridin-2-yl-1H-imidazol-2-yl)benzamide] results in decreased expression of BEST4 mRNA (PMID 27188386)
- [NOG protein co-treated with the compound co-treated with dorsomorphin co-treated with 4-(5-benzo(1,3)dioxol-5-yl-4-pyridin-2-yl-1H-imidazol-2-yl)benzamide] results in increased expression of BHLHE40 mRNA (PMID 27188386)
- [NOG protein co-treated with the compound co-treated with dorsomorphin co-treated with 4-(5-benzo(1,3)dioxol-5-yl-4-pyridin-2-yl-1H-imidazol-2-yl)benzamide] results in increased expression of BMP4 mRNA (PMID 27188386)
- [NOG protein co-treated with the compound co-treated with dorsomorphin co-treated with 4-(5-benzo(1,3)dioxol-5-yl-4-pyridin-2-yl-1H-imidazol-2-yl)benzamide] results in increased expression of BMP5 mRNA (PMID 27188386)
- [NOG protein co-treated with the compound co-treated with dorsomorphin co-treated with 4-(5-benzo(1,3)dioxol-5-yl-4-pyridin-2-yl-1H-imidazol-2-yl)benzamide] results in increased expression of BMP6 mRNA (PMID 27188386)
- [NOG protein co-treated with the compound co-treated with dorsomorphin co-treated with 4-(5-benzo(1,3)dioxol-5-yl-4-pyridin-2-yl-1H-imidazol-2-yl)benzamide] results in increased expression of BMP7 mRNA (PMID 27188386)
- [NOG protein co-treated with the compound co-treated with dorsomorphin co-treated with 4-(5-benzo(1,3)dioxol-5-yl-4-pyridin-2-yl-1H-imidazol-2-yl)benzamide] results in increased expression of BNC1 mRNA (PMID 27188386)
- [NOG protein co-treated with the compound co-treated with dorsomorphin co-treated with 4-(5-benzo(1,3)dioxol-5-yl-4-pyridin-2-yl-1H-imidazol-2-yl)benzamide] results in increased expression of BNIPL mRNA (PMID 27188386)
- [NOG protein co-treated with the compound co-treated with dorsomorphin co-treated with 4-(5-benzo(1,3)dioxol-5-yl-4-pyridin-2-yl-1H-imidazol-2-yl)benzamide] results in decreased expression of BOC mRNA (PMID 27188386)
- [NOG protein co-treated with the compound co-treated with dorsomorphin co-treated with 4-(5-benzo(1,3)dioxol-5-yl-4-pyridin-2-yl-1H-imidazol-2-yl)benzamide] results in increased expression of BSPRY mRNA (PMID 27188386)
- [NOG protein co-treated with the compound co-treated with dorsomorphin co-treated with 4-(5-benzo(1,3)dioxol-5-yl-4-pyridin-2-yl-1H-imidazol-2-yl)benzamide] results in decreased expression of BST2 mRNA (PMID 27188386)
- [NOG protein co-treated with the compound co-treated with dorsomorphin co-treated with 4-(5-benzo(1,3)dioxol-5-yl-4-pyridin-2-yl-1H-imidazol-2-yl)benzamide] results in increased expression of BTG2 mRNA (PMID 27188386)
- [NOG protein co-treated with the compound co-treated with dorsomorphin co-treated with 4-(5-benzo(1,3)dioxol-5-yl-4-pyridin-2-yl-1H-imidazol-2-yl)benzamide] results in increased expression of C11ORF52 mRNA (PMID 27188386)

Compound: mercuric bromide (MeSH C042720)
